cosmomycin C biosynthetic gene cluster from Streptomyces sp. CNT302 (MIBiG BGC0001558)

Organism: Streptomyces sp. CNT302 (NCBI taxon 1169155)
Biosynthetic class: PKS
Locus: NZ_KB898282.1, positions 104106-158376
Annotation: completeness unknown, quality questionable.

Compounds
cosmomycin C: C60H88N2O21, 1172.5880 Da; SMILES CC[C@@]1(O)C[C@H](O[C@H]2C[C@@H]([C@H](O[C@H]3C[C@H](O)[C@H](O[C@H]4CC[C@H](O)[C@H](C)O4)[C@H](C)O3)[C@H](C)O2)N(C)C)C2=C(O)C3=C(C(O)=C2[C@H]1O[C@H]1C[C@@H]([C@H](O[C@H]2CC[C@H](O[C@H]4CC[C@H](O)[C@H](C)O4)[C@H](C)O2)[C@H](C)O1)N(C)C)C(=O)C1=C(C(O)=CC=C1)C3=O; bioactivity: cytotoxic; database ids npatlas:NPA02230

Genes, in cluster order
rfbA (D329_RS0122250, WP_026281939.1; 291 aa, - strand): glucose-1-phosphate thymidylyltransferase RfbA. predicted role: biosynthetic, additional; domains NTP_transf_3; EC 2.7.7.24
D329_RS0122255 (WP_017947353.1; 84 aa, + strand): acyl carrier protein. predicted role: biosynthetic, additional; domain order ACP
D329_RS32350 (WP_018891721.1; 256 aa, + strand): AfsR/SARP family transcriptional regulator. predicted role: regulatory
D329_RS0122265 (WP_018891722.1; 285 aa, - strand): methyltransferase domain-containing protein. predicted role: biosynthetic, additional; domains PCMT
D329_RS0122270 (WP_026281940.1; 145 aa, + strand): ester cyclase. predicted role: biosynthetic, additional; domains PF07366
D329_RS32355 (WP_018891724.1; 369 aa, + strand): methyltransferase. predicted role: biosynthetic, additional
D329_RS0122280 (WP_018891725.1; 298 aa, + strand): alpha/beta fold hydrolase. predicted role: biosynthetic, additional; domains PF00561, Abhydrolase_6
D329_RS0122285 (WP_018891726.1; 265 aa, + strand): class I SAM-dependent methyltransferase. predicted role: biosynthetic, additional; EC 2.1.-.-
D329_RS0122290 (WP_018891727.1; 531 aa, + strand): FAD-dependent oxidoreductase. predicted role: biosynthetic, additional; domains DAO
D329_RS0122295 (WP_018891728.1; 335 aa, - strand): Gfo/Idh/MocA family oxidoreductase. predicted role: biosynthetic, additional
D329_RS0122300 (WP_018891729.1; 376 aa, + strand): hypothetical protein. predicted role: biosynthetic, additional
D329_RS0122305 (WP_018891730.1; 439 aa, + strand): activator-dependent family glycosyltransferase. predicted role: biosynthetic; domains MGT
rfbH (D329_RS0122310, WP_018891731.1; 433 aa, + strand): lipopolysaccharide biosynthesis protein RfbH. predicted role: biosynthetic, additional; domains DegT_DnrJ_EryC1, Aminotran_5
fabG (D329_RS0122315, WP_018891732.1; 261 aa, + strand): 3-oxoacyl-ACP reductase FabG. predicted role: biosynthetic, additional; domain order PKS_KR; EC 1.1.1.100
D329_RS0122320 (WP_018891733.1; 452 aa, + strand): SRPBCC family protein. predicted role: biosynthetic, additional; domain order Polyketide_cyc2 - Polyketide_cyc2
D329_RS0122325 (WP_018891734.1; 243 aa, - strand): SDR family oxidoreductase. predicted role: biosynthetic, additional; domain order PKS_KR
D329_RS0122330 (WP_018891735.1; 135 aa, - strand): nuclear transport factor 2 family protein
D329_RS0122335 (WP_018891736.1; 259 aa, + strand): cyclase family protein. EC 3.5.-.-
D329_RS0122340 (WP_018891737.1; 242 aa, + strand): class I SAM-dependent methyltransferase. predicted role: biosynthetic, additional; EC 2.1.-.-
D329_RS0122345 (WP_018891738.1; 369 aa, + strand): DegT/DnrJ/EryC1/StrS family aminotransferase. predicted role: biosynthetic, additional; domain order Aminotran_5; EC 2.6.1.-
D329_RS0122350 (WP_018891739.1; 488 aa, - strand): NDP-hexose 2,3-dehydratase family protein
D329_RS0122355 (WP_018891740.1; 345 aa, - strand): NAD(P)-dependent oxidoreductase. predicted role: biosynthetic, additional; domains RmlD_sub_bind
D329_RS0122360 (WP_018891741.1; 208 aa, - strand): dTDP-4-dehydrorhamnose 3,5-epimerase family protein. predicted role: biosynthetic, additional; domains dTDP_sugar_isom
D329_RS0122365 (WP_018891742.1; 430 aa, - strand): activator-dependent family glycosyltransferase. predicted role: biosynthetic; domains MGT
D329_RS0122375 (WP_018891744.1; 187 aa, + strand): PadR family transcriptional regulator
D329_RS0122380 (WP_018891745.1; 326 aa, + strand): hypothetical protein. predicted role: biosynthetic, additional
D329_RS0122390 (WP_018891746.1; 111 aa, + strand): antibiotic biosynthesis monooxygenase family protein
D329_RS0122395 (WP_017947381.1; 422 aa, + strand): beta-ketoacyl-[acyl-carrier-protein] synthase family protein. predicted role: biosynthetic; domain order PKS_KS(Iterative-KS); EC 2.3.1.-
D329_RS0122400 (WP_018891747.1; 414 aa, + strand): ketosynthase chain-length factor. predicted role: biosynthetic; domain order PKS_KS(Iterative-KS)
D329_RS0122405 (WP_018891748.1; 344 aa, + strand): ketoacyl-ACP synthase III family protein. predicted role: biosynthetic; domains ksIII
D329_RS0122410 (WP_018891749.1; 350 aa, + strand): acyltransferase domain-containing protein. predicted role: biosynthetic, additional; domain order PKS_AT; EC 2.3.1.-
D329_RS0122415 (WP_018891750.1; 416 aa, + strand): P450-derived glycosyltransferase activator. predicted role: biosynthetic, additional; domains p450
D329_RS0122420 (WP_018891751.1; 426 aa, + strand): activator-dependent family glycosyltransferase. predicted role: biosynthetic; domains MGT
rfbB (D329_RS0122425, WP_018891752.1; 329 aa, + strand): dTDP-glucose 4,6-dehydratase. predicted role: biosynthetic, additional; domain order NAD_binding_4; EC 4.2.1.46
D329_RS0122430 (WP_017947388.1; 328 aa, + strand): daunorubicin resistance protein DrrA family ABC transporter ATP-binding protein. predicted role: transport
D329_RS0122435 (WP_018891753.1; 276 aa, + strand): ABC transporter permease. predicted role: transport
D329_RS0122440 (WP_018891754.1; 174 aa, + strand): glutathione peroxidase
D329_RS0122445 (WP_018891755.1; 761 aa, + strand): excinuclease ABC subunit UvrA. predicted role: transport
D329_RS0122450 (WP_018891756.1; 182 aa, + strand): DinB family protein
D329_RS32360 (WP_051093176.1; 200 aa, + strand): PadR family transcriptional regulator
D329_RS0122460 (WP_018891758.1; 91 aa, + strand): DUF6343 family protein
D329_RS32365 (WP_018891759.1; 468 aa, + strand): YihY/virulence factor BrkB family protein
D329_RS0122470 (WP_017947396.1; 140 aa, + strand): DUF350 domain-containing protein
D329_RS0122475 (WP_018891760.1; 66 aa, + strand): hypothetical protein
D329_RS0122480 (WP_018891761.1; 292 aa, + strand): SigB/SigF/SigG family RNA polymerase sigma factor
D329_RS0122485 (WP_018891762.1; 116 aa, + strand): hypothetical protein
D329_RS0122490 (WP_017947400.1; 141 aa, - strand): CBS domain-containing protein
D329_RS0122495 (WP_018891763.1; 80 aa, + strand): DUF6381 family protein
D329_RS0122500 (WP_018891764.1; 774 aa, + strand): SpoIIE family protein phosphatase. predicted role: other
D329_RS0122505 (WP_018891765.1; 1014 aa, - strand): HAMP domain-containing protein. predicted role: regulatory
D329_RS0122510 (WP_017947404.1; 145 aa, - strand): ATP-binding protein
D329_RS0122515 (WP_018891766.1; 130 aa, - strand): STAS domain-containing protein

References: PMID 28333450